Revisiting peptidoglycan sensing: interactions with host immunity and beyond
Revisiting peptidoglycan sensing: interactions with host immunity and beyond. Geneva Maddison Crump, et al. Chem Commun (Camb). ;56(87):13313-13322. PMC7642115, F5

Chemoenzymatic modified PG fragments. Top: Hijacking the biosynthetic pathway of PG, UDP MurNac can be chemoenzymatically modified to contain bioorthogonal probes for biological assays. Modified fragments can be labeled with fluorophores, and varying functionalities. Recycling enzymes Amgk and MurU are native to the PG biosynthetic pathway and synthesize UDP-MurNac using NAM as the building block. Bottom: Peptidoglycan O-acetyltransferase (PatB) catalyzes the O-acetylation in Gram (−) bacteria permitting the installation of biorthogonal handles.
